4-aminobutanoate degradation III

Organisms with evidence: Pseudomonas aeruginosa, Pseudomonas fluorescens, Ralstonia eutropha H16, Saccharomyces cerevisiae, Streptomyces griseus
Source: MetaCyc

Reactions in order:
1. 4-aminobutanoate + 2-oxoglutarate <=> succinate semialdehyde + L-glutamate (EC 2.6.1.19; GABATRANSAM-RXN)
   enzyme: 4-aminobutyrate transaminase [Escherichia coli], encoded by gabT (b2662); cofactors: pyridoxal 5'-phosphate; inhibited by phenylhydrazine, carboxymethoxylamine, N-ethylmaleimide, Hg2+, 5,5'-dithio-bis-2-nitrobenzoate, gabaculine, hydroxylamine; located in cytosol
   enzyme: gamma-aminobutyrate transaminase [Saccharomyces cerevisiae], encoded by UGA1 (YGR019W); cofactors: pyridoxal 5'-phosphate
   enzyme: 4-aminobutyrate transaminase [Pseudomonas fluorescens], encoded by gabT (Q4KKA1)
   enzyme: 4-aminobutyrate aminotransferase [Escherichia coli], encoded by puuE (b1302); cofactors: pyridoxal 5'-phosphate; located in cytosol
   enzyme: 4-aminobutyrate aminotransferase [Ralstonia eutropha], encoded by gabT (Q0K2K2)
   enzyme: 4-aminobutyrate aminotransferase [Homo sapiens], encoded by ABAT (P80404); cofactors: pyridoxal 5'-phosphate; inhibited by vigabatrin; located in mitochondrial lumen
2. succinate semialdehyde + NAD(P)+ + H2O => NAD(P)H + succinate + 2 H+ (EC 1.2.1.16; RXN0-5293)
   enzyme: succinate-semialdehyde dehydrogenase [Pseudomonas fluorescens], encoded by gabD (Q4KKA2); inhibited by 3-oxopropanoate (competitive), glyoxylate (competitive)
   enzyme: NAD(P)+-dependent succinate semialdehyde dehydrogenase [Ralstonia eutropha], encoded by gabD1 (Q0K2K1)
   enzyme: succinate semialdehyde dehydrogenase [Saccharomyces cerevisiae], encoded by UGA2 (YBR006W)

Genes (7): gabT, UGA1, puuE, ABAT, gabD, gabD1, UGA2

Identifier: PWY-6536
Synonyms: γ-amino-butyrate shunt; GABA degradation,4-aminobutyrate degradation III,4-aminobutanoic acid degradation III
Pathway class: 4-Aminobutanoate Degradation
Expected taxonomic range: Fungi; Bacteria
Key reactions: 4-aminobutyrate aminotransferase
References: PMID 19411412, 12123465, 13044808, 15003233, 11031268, 4550821, 8951816, 12235130, 13654295, 10564790, 19648235, 3888627, 13654294, 2653828

Summary:
General Background

4-aminobutanoate (GABA) is the major inhibitory neurotransmitter in the mammalian brain. Recent findings suggest that GABA has a role as a signal molecule in plants as well [PMID 15003233]. In animals and plants GABA is produced by the cytosolic enzyme glutamate decarboxylase.

The most common path for GABA degradation involves transamination to succinate semialdehyde, followed by oxidation to succinate. Diiferent variants of both enzymes are known. The amino-group acceptor for the transamination can be either 2-oxoglutarate (e.g. in mammalian brain [PMID 13044808]) or pyruvate (e.g. in the plant Arabidopsis thaliana ler [Van02]). Different variants of the second enzyme, succinate semialdehyde dehydrogenase, were shown to possess different cofactor requirement, for either NAD+, NADP+, or NAD(P)+.

The action of glutamate decarboxylase, γ-aminobutyrate aminotransferase and succinate semialdehyde dehydrogenase, combined, defines a short pathway known as the "GABA shunt", since it can channel glutamate into the TCA cycle I (prokaryotic), bypassing two steps of that cycle.

While there is no evidence for a special role for GABA in bacteria, the capabillity to degrade it exists in many strains. GABA is present in the environment as a product of plant and animal tissue decay, and many bacteria can synthesize GABA as an intermediate in the degradation of putrescine (see putrescine degradation). The first indication for a bacterial pathway for GABA degradation was found in Pseudomonas fluorescens [PMID 13654294, 13654295]. While some organisms, like Pseudomonas fluorescens, can grow on GABA as the sole carbon and nitrogen source, others, such as Bacillus subtilis, can grow on it only as a nitrogen source [PMID 8951816, 12123465].

About This Pathway

This variant of the pathway includes a 2-oxoglutarate-dependent 4-aminobutyrate transaminase and an NAD(P)+-dependent dehydrogenase. This combination of enzymes has been documented in the bacterium Ralstonia eutropha H16 [PMID 19648235] and in Baker's yeast Saccharomyces cerevisiae [PMID 3888627]. Another study of Cupriavidus necator (Ralstonia eutropha) showed that the bacterium posseses two different dehydrogenases - an NAD(P)-specific one, and an NADP-specific one [PMID 10564790].

In Saccharomyces cerevisiae GABA plays an important role in nitrogen utilization and oxidative stress tolerance [PMID 11031268, 3888627]. GABA accumulates in Saccharomyces cerevisiae either through permease-mediated uptake (by Uga4p, Put4p, and Gap1p), or by intracellular production via L-glutamate degradation, catalyzed by the glutamate decarboxylase Gad1p [PMID 11031268, 3888627] (see L-glutamate degradation IX (via 4-aminobutanoate)).

The presence of GABA causes an increase in expression of the genes UGA1 and UGA2, which encode the enzymes responsible for degrading GABA into succinate [PMID 3888627]. This GABA-induced upregulation is mediated by the transcriptional activators Uga3p and Uga35p/Dal81p [PMID 2653828]. These transcription factors bind to upstream activation sites in the promoters of GABA-regulated genes known as the UAS-GABA [PMID 12235130, 2653828]. The level of UGA2 transcript is also upregulated under conditions of oxidative stress [PMID 11031268]. Saccharomyces cerevisiae cells in which GABA degradation is blocked are more sensitive to oxidative stress and can no longer grow on GABA as their sole nitrogen source [PMID 11031268, 3888627].

An alternative route for GABA catabolism in Saccharomyces cerevisiae has been proposed [PMID 19411412]. that pathway involves the reduction of succinate-semialdehyde into 4-hydroxybutanoate and its polymerization to form poly-(3-hydroxybutyric acid-co-4-hydroxybutyric acid).
